Pathway figure: Structural View of miRNA Biogenesis and Function
Paper: A Structural View of miRNA Biogenesis and Function. Ana Lúcia Leitão, et al. Noncoding RNA. 2022 Feb;8(1):10. PMC8874510, F1
Text mining of the figure suggests these Homo sapiens genes: DGCR8, DROSHA, AGO2

Caption: Schematic representation of the miRNA biogenesis pathway, including all the relevant enzymes and cellular compartments involved. The eukaryotic genomes contain transcriptional units that will generate miRNAs. These information units, that appear isolated or clustered, can be located in several genomic territories, including intergenic regions, coding and non-coding genes. After transcription, the typical hairpin-loop secondary structure present in primary miRNAs (pri-miRNAs) is recognized and excised by the microprocessor complex (composed by DGCR8 and Drosha). The generated precursor miRNAs (pre-miRNAs) will be exported to the cytoplasm and further processed by the Dicer nuclease to generate a dsRNA. The mature miRNA chain will be selected by Ago2 and engaged together into the RNA-induced silencing complex (RISC) to exert its regulatory action.
